A73025
Mus musculus, Comparative Toxicogenomics Database, MeSH C013786

Interactions in context:
- A73025 inhibits the reaction [sodium arsenite results in increased secretion of GOT1 protein] (PMID 39653196)
- A73025 inhibits the reaction [sodium arsenite results in increased secretion of GPT protein] (PMID 39653196)
- A73025 inhibits the reaction [sodium arsenite results in decreased expression of GPX4 mRNA] (PMID 39653196)
- A73025 inhibits the reaction [sodium arsenite results in decreased expression of GPX4 protein] (PMID 39653196)
- A73025 inhibits the reaction [sodium arsenite results in increased expression of GSK3B protein] (PMID 39653196)
- A73025 inhibits the reaction [sodium arsenite results in decreased expression of GSTO1 mRNA] (PMID 39653196)
- A73025 inhibits the reaction [sodium arsenite results in decreased expression of HMOX1 mRNA] (PMID 39653196)
- A73025 inhibits the reaction [sodium arsenite results in decreased expression of HMOX1 protein] (PMID 39653196)
- A73025 inhibits the reaction [sodium arsenite results in increased activity of MPO protein] (PMID 39653196)
- A73025 inhibits the reaction [sodium arsenite results in increased expression of MT1 mRNA] (PMID 39653196)
- A73025 inhibits the reaction [sodium arsenite results in decreased expression of NFE2L2 mRNA] (PMID 39653196)
- A73025 inhibits the reaction [sodium arsenite results in decreased expression of NFE2L2 protein] (PMID 39653196)
- A73025 promotes the reaction [sodium arsenite results in increased localization of NFE2L2 protein] (PMID 39653196)
- A73025 inhibits the reaction [sodium arsenite results in increased expression of PEBP1 mRNA] (PMID 39653196)
- [sodium arsenite co-treated with A73025] results in increased expression of SOD1 mRNA (PMID 39653196)

Effects on cell and tissue processes:
- A73025 inhibits the reaction [sodium arsenite results in increased negative regulation of glutathione biosynthetic process], in Blood, Serum (PMID 39653196)
- A73025 inhibits the reaction [sodium arsenite results in increased negative regulation of glutathione peroxidase activity], in Blood, Serum (PMID 39653196)
- A73025 inhibits the reaction [sodium arsenite results in increased negative regulation of superoxide dismutase activity], in Blood, Serum (PMID 39653196)
- A73025 results in increased positive regulation of amino acid metabolic process, in Liver (PMID 39653196)
- A73025 inhibits the reaction [sodium arsenite results in increased positive regulation of leukocyte migration], in Liver (PMID 39653196)
- A73025 inhibits the reaction [sodium arsenite results in increased positive regulation of lipid catabolic process], in Blood, Serum (PMID 39653196)
- A73025 inhibits the reaction [sodium arsenite affects regulation of lipid metabolic process], in Intestines (PMID 39653196)
